Relations of Homo sapiens MFN1 in Comparative Toxicogenomics Database, through Pathway Commons
Pathway Commons computed the links between genes from records about chemicals. Many just mean that two genes share a chemical or a treatment in the cited papers.

MFN1 changes the state of CYCS [PMID 21160028].
MFN1 has its expression controlled by BMAL1 [PMID 29061316]; MAOA [PMID 35202708].
MFN1 is affected by (+)-epicatechin-3-O-gallate [PMID 29061316]; (-)-epigallocatechin 3-gallate [PMID 22079256, 29061316]; 3-chloropropane-1,2-diol [PMID 35149085]; 5-fluorouracil [PMID 30518710]; Bardoxolone methyl [PMID 35929395]; CGP 52608 [PMID 28238834]; Didecyldimethylammonium [PMID 32763356]; Glucose [PMID 33962019]; Lactic Acid [PMID 30851411]; N(alpha)-methyl-L-tryptophan [PMID 31054353]; N-acetyl-L-cysteine [PMID 37084995]; Polystyrenes [PMID 37084995]; Resveratrol [PMID 21224254, 23557933]; acetaldehyde [PMID 35158046]; aconitine [PMID 33945864]; acrolein [PMID 32699268]; aflatoxin B1 [PMID 27153756]; alpha-pinene [PMID 32699268]; aristolochic acid A [PMID 33212167]; benzo[a]pyrene [PMID 22228805, 26238291]; benzo[a]pyrene diol epoxide I [PMID 19150397]; bisphenol A [PMID 31601247]; bortezomib [PMID 20977926]; butanal [PMID 30002397]; cadmium atom [PMID 35301059].
MFN1 is affected by caffeic acid [PMID 19442820]; chlorpyrifos [PMID 28112198]; clorgyline [PMID 35202708]; copper(II) sulfate [PMID 19549813]; cyclosporin A [PMID 20106945]; dicrotophos [PMID 28302478]; diethylstilbestrol [PMID 36621641]; diosgenin [PMID 35149085]; doxorubicin [PMID 29803840]; ethanol [PMID 35158046]; gallic acid [PMID 29061316]; gallocatechin [PMID 29061316]; heptanal [PMID 30002397]; hexadecanoic acid [PMID 32369900]; hexanal [PMID 30002397]; hydrogen peroxide [PMID 23178681, 29061316, 35202708]; ketoconazole [PMID 36621641]; leflunomide [PMID 28988120]; melatonin [PMID 33962019]; nonanal [PMID 30002397]; octanal [PMID 30002397]; oleic acid [PMID 32369900]; ozone [PMID 32699268]; paracetamol [PMID 21420995]; pentanal [PMID 30002397].
MFN1 is affected by perfluorooctane-1-sulfonic acid [PMID 27153767]; perfluorooctanoic acid [PMID 26879310]; potassium chromate [PMID 22079256]; potassium dichromate [PMID 37146930]; propanal [PMID 30002397]; quercetin [PMID 21632981]; sarin [PMID 19522546]; sarpogrelate [PMID 35202708]; silibinin [PMID 35158046]; tetrachloromethane [PMID 35202708]; thapsigargin [PMID 28940366]; trichostatin A [PMID 28542535]; valproic acid [PMID 17963808, 25979313]; volatile organic compound [PMID 32699268].
MFN1 is in a complex with RORA.